7q34
Organism: Homo sapiens
Source: CancerGeneCensus, chr band

Members (5):
- BRAF, FAM131B, KIAA1549, TRB, TRIM24